Biotin metabolism in Homo sapiens
Subsystem of Swainston2016 - Reconstruction of human metabolic network (Recon 2.2) (BioModels MODEL1603150001), a genome-scale metabolic model of Homo sapiens. It holds 12 reactions and 2 genes.

1. biotinidase (biotin), nuclear (BTND1n), EC 3.5.1.12
   biocytin + H2O -> biotinate + L-lysinium(1+)  (nucleus)
   Genes: BTD
   Evidence: PMID 16011464, 5867120, 7758201, 8593541

2. biotinidase (biotin), extracellular (BTNDe), EC 3.5.1.12
   H2O + biocytin -> L-lysinium(1+) + biotinate  (extracellular space)
   Genes: BTD
   Evidence: PMID 12459313, 7509806, 8001986
   Note: Also acts on biotin esters IT

3. Apocarboxylase formation (APOCF)
   Apocarboxlase (no lys residue) + L-lysinium(1+) -> H2O + H+ + Apocarboxylase (Lys residue)  (cytoplasm)
   Evidence: PMID 10191093
   Note: IT faked reaction to balance reaction in human biotin metabolism

4. holocarboxylase synthestase (biotin protein ligase) (BTNPL)
   Apocarboxylase (Lys residue) + biotinyl-5'-AMP -> H+ + AMP(2-) + Holocarboxylase (biotin covalent bound to Lys residue of apoC)  (cytoplasm)
   Genes: HLCS
   Note: IT for human biotin metabolism

5. proteolysis of apoC-Lys-btn (APOC_LYS_BTNP)
   H2O + Holocarboxylase (biotin covalent bound to Lys residue of apoC) -> Apocarboxlase (no lys residue) + biocytin  (cytoplasm)

6. biotinidase (biotin) (BTND1), EC 3.5.1.12
   H2O + biocytin -> L-lysinium(1+) + biotinate  (cytoplasm)
   Genes: BTD
   Evidence: PMID 12459313, 15059618

7. biotin-[acetyl-CoA-carboxylase] ligase (BACCL), EC 6.3.4.15
   ATP(4-) + H+ + biotinate -> diphosphate(3-) + biotinyl-5'-AMP  (cytoplasm)
   Genes: HLCS
   Evidence: PMID 12459313, 7842009

8. Apocarboxylase formation, mitochondrial (APOCFm)
   Apocarboxlase (no lys residue) + L-lysinium(1+) -> H+ + H2O + Apocarboxylase (Lys residue)  (mitochondrion)
   Note: IT faked reaction to balance reaction in human biotin metabolism

9. holocarboxylase synthestase (biotin protein ligase), mitochondrial (BTNPLm)
   Apocarboxylase (Lys residue) + biotinyl-5'-AMP -> H+ + AMP(2-) + Holocarboxylase (biotin covalent bound to Lys residue of apoC)  (mitochondrion)
   Genes: HLCS
   Note: IT for human biotin metabolism

10. proteolysis of apoC-Lys-btn, mitochondrial (APOC_LYS_BTNPm)
   H2O + Holocarboxylase (biotin covalent bound to Lys residue of apoC) -> Apocarboxlase (no lys residue) + biocytin  (mitochondrion)

11. biotinidase (biotin), mitochondrial (BTNDm), EC 3.5.1.12
   H2O + biocytin -> L-lysinium(1+) + biotinate  (mitochondrion)
   Genes: BTD
   Evidence: PMID 12459313, 15059618
   Note: Also acts on biotin esters IT

12. biotin-[acetyl-CoA-carboxylase] ligase, mitochondrial (BACCLm), EC 6.3.4.15
   H+ + ATP(4-) + biotinate -> diphosphate(3-) + biotinyl-5'-AMP  (mitochondrion)
   Genes: HLCS
   Evidence: PMID 12459313, 7842009